EC 2.6.1.44: alanine-glyoxylate transaminase (BRENDA) (part 2 of 5)
Reaction: L-alanine + glyoxylate = pyruvate + glycine
kcat/KM in Homo sapiens: 160 mM-1 s-1 for glyoxylate (P11L/I340M/F152I, pH not specified in the publication, temperature not specified in the publication) [Cellini 2011]; 168 mM-1 s-1 for glyoxylate (P11L/I340M minor allele, pH not specified in the publication, temperature not specified in the publication) [Cellini 2011]; 196 mM-1 s-1 for glyoxylate (major allele (P11, I340), pH not specified in the publication, temperature not specified in the publication) [Cellini 2011]; 0.26 mM-1 s-1 for L-alanine (recombinant mutant F240S, pH 7.4, 25°C) [Dindo 2016]; 0.27 mM-1 s-1 for L-alanine (recombinant mutant R118A, pH 7.4, 25°C) [Dindo 2016]; 0.69 mM-1 s-1 for L-alanine (recombinant wild-type enzyme AGT-Mi, pH 7.4, 25°C) [Dindo 2016]; 0.78 mM-1 s-1 for L-alanine (recombinant mutant F238S, pH 7.4, 25°C) [Dindo 2016]; 49.3 mM-1 s-1 for glyoxylate (recombinant mutant F238S, pH 7.4, 25°C) [Dindo 2016]; 71.4 mM-1 s-1 for glyoxylate (recombinant mutant F240S, pH 7.4, 25°C) [Dindo 2016]; 105.6 mM-1 s-1 for glyoxylate (recombinant mutant R118A, pH 7.4, 25°C) [Dindo 2016]; 195 mM-1 s-1 for glyoxylate (recombinant wild-type enzyme AGT-Mi, pH 7.4, 25°C) [Dindo 2016]; 0.24 mM-1 s-1 for L-alanine (recombinant mutant P11R/I56N-Ma, pH 7.4, 25°C) [Dindo 2020]; 0.42 mM-1 s-1 for L-alanine (recombinant mutant I56N-Mi, pH 7.4, 25°C) [Dindo 2020]; 0.49 mM-1 s-1 for L-alanine (recombinant mutant I56N-Ma, pH 7.4, 25°C) [Dindo 2020]; 0.6 mM-1 s-1 for L-alanine (recombinant mutant P11R-Ma, pH 7.4, 25°C) [Dindo 2020]; 1.32 mM-1 s-1 for L-alanine (recombinant wild-type enzyme AGT-Mi, pH 7.4, 25°C) [Dindo 2020]; 1.45 mM-1 s-1 for L-alanine (recombinant wild-type enzyme AGT-Ma, pH 7.4, 25°C) [Dindo 2020]; 23 mM-1 s-1 for glyoxylate (recombinant mutant P11R-Ma, pH 7.4, 25°C) [Dindo 2020]; 25 mM-1 s-1 for glyoxylate (recombinant mutant P11R/I56N-Ma, pH 7.4, 25°C) [Dindo 2020]; 36.6 mM-1 s-1 for glyoxylate (recombinant mutant I56N-Mi, pH 7.4, 25°C) [Dindo 2020]; 130.4 mM-1 s-1 for glyoxylate (recombinant mutant I56N-Ma, pH 7.4, 25°C) [Dindo 2020]; 150 mM-1 s-1 for glyoxylate (recombinant wild-type enzyme AGT-Mi, pH 7.4, 25°C) [Dindo 2020]; 195.7 mM-1 s-1 for glyoxylate (recombinant wild-type enzyme AGT-Ma, pH 7.4, 25°C) [Dindo 2020]
Specific activity in Homo sapiens: 51.8 µmol/min/mg (purified recombinant enzyme) [Lumb 2000]
Function in Homo sapiens: malfunction (alanine:glyoxylate aminotransferase deficiency causes primary hyperoxaluria type 1) [Cellini 2009]; physiological function (overexpression of human AGXT2 protects from asymmetric dimethylarginine-induced inhibition in nitric oxide production) [Rodionov 2010]; malfunction (mutation W251K involved in primary hyperoxaluria type 1) [Kawai 2012]; malfunction (deficiency is responsible for Primary Hyperoxaluria Type 1, an autosomal recessive disorder) [Cellini 2011]; malfunction (causes the hereditary kidney stone disease primary hyperoxaluria type 1) [Montioli 2012]; malfunction (The hereditary kidney stone disease primary hyperoxaluria type 1 is caused by a deficiency of the peroxisomal enzyme alanine:glyoxylate aminotransferase) [Fargue 2013]; malfunction (primary hyperoxaluria type 1, a lethal inborn error of glyoxylate metabolism characterized by increased oxalate production, is caused by a deficiency of hepatic peroxisomal alanine:glyoxylate aminotransferase) [Ichiyama 2011]; physiological function (the endogenous inhibitor of nitric oxide synthases asymmetric dimethylarginine (ADMA) can be catabolized by dimethylarginine dimethylaminohydrolase (DDAH, EC 3.5.3.18) or metabolized through an alternative pathway by alanine:glyoxylate aminotransferase 2 (AGXT2) with the formation of 2-oxo-D-(N,N-dimethylguanidino)valeric acid (ADGV). AGXT2 can metabolize the cardiovascular risk factors N-monomethylarginine (NMMA), asymmetric dimethylarginine (ADMA) and symmetric dimethylarginine (SDMA)) [Jarzebska 2019]; evolution (AGT is homodimeric and belongs to the fold type I family of PLP-dependent enzymes) [Dindo 2019]; malfunction (deficit of AGT leads to primary hyperoxaluria type I (PH1), a rare disease characterized by calcium oxalate stones deposition in the urinary tract as a consequence of glyoxylate accumulation. Most missense mutations cause AGT misfolding, as in the case of the G41R, which induces aggregation and proteolytic degradation) [Dindo 2019]; the AGT catalytic mechanism is typical of PLP-dependent aminotransferases and comprises two half-reactions. In the first one, the alpha-amino group of the substrate L-alanine displaces the epsilon-amino group of Lys209 producing the external aldimine. Then, Lys209 acts as a general base for the 1,3-prototropic shift generating a ketimine intermediate, which hydrolyzes to pyruvate and pyridoxamine 5'-phosphate (PMP). In the second half-reaction, glyoxylate binds to AGT-PMP and, through the same steps of the first reaction but in a reverse order, is converted to glycine regenerating AGT-PLP [Dindo 2019]
Function in Homo sapiens: physiological function (alanine:glyoxylate aminotransferase (AGT) catalyzes the conversion of L-alanine and glyoxylate into pyruvate and glycine in liver peroxisomes, using pyridoxal 5'-phosphate (PLP) as coenzyme) [Dindo 2019]; evolution (enzyme AGT is present in the human population in two allelic forms, the major allele encoding AGT-Ma and the minor allele encoding AGT-Mi, the latter characterized by the Pro11 to Leu and Ile340 to Met amino acid substitutions) [Dindo 2016, Dindo 2020]; malfunction (deficit of AGT causes primary hyperoxaluria type I (PH1) (OMIM 259900), a rare metabolic recessive disease due to inborn errors affecting the metabolism of glyoxylate in liver peroxisomes. Molecular dynamics simulations of F152I-Mi and I244T-Mi variants associated with PH1 and implications in their pathogenicity) [Dindo 2016]; Arg118, Phe238 and Phe240 are interfacial residues not essential for transaminase activity but important for dimer-monomer dissociation. Molceular dynamics simulations [Dindo 2016]; evolution (AGT is a homodimer and belongs to the fold type I family of PLP-dependent enzymes. Enzyme AGT is present in the human population in two allelic forms, the major allele encoding AGT-Ma and the minor allele encoding AGT-Mi, the latter characterized by the Pro11 to Leu and Ile340 to Met amino acid substitutions) [Dindo 2018]; malfunction (possible inverse correlation between the degree of destabilization/misfolding induced by a mutation and the extent of vitamin B6 responsiveness in PH1. Among the 79 missense mutations known to be associated with PH1, 26 involve residues directly located at the monomer-monomer interface) [Dindo 2018]; the overall transamination catalyzed by AGT follows a ping-pong mechanism [Dindo 2018]; physiological function (primary hyperoxaluria type I (PH1) is a rare disease caused by the deficit of liver alanine-glyoxylate aminotransferase (AGT). AGT prevents oxalate formation by converting peroxisomal glyoxylate to glycine. When the enzyme is deficient, progressive calcium oxalate stones deposit first in the urinary tract and then at the systemic level. Pyridoxal 5'-phosphate (PLP), the AGT coenzyme, exerts a chaperone role by promoting dimerization) [Dindo 2018]; malfunction (critical role of AGXT deletion during HCC progression, loss of AGXT expression is correlated with a poor prognosis and differentiation of HCC. Loss of AGXT expression promotes the malignant phenotypes of HCC cell lines) [Sun 2019]
Function in Homo sapiens: physiological function (role of AGXT in hepatocellular carcinoma (HCC) progression with effects of AGXT on cell cycle and apoptosis in HCC cells. The proportions of both early apoptotic and late apoptotic/necrotic cells increase as the expression of AGXT decreases) [Sun 2019]; malfunction (primary hyperoxaluria type I (PH1) is a rare disease caused by mutations in the AGXT gene encoding alanine:glyoxylate aminotransferase (AGT), a liver enzyme involved in the detoxification of glyoxylate, the failure of which results in accumulation of oxalate and kidney stones formation. The role of protein misfolding in the AGT deficit caused by most PH1-causing mutations. Analysis of the clinical, biochemical and cellular effects of the p.Ile56Asn mutation, recently described in a PH1 patient, as a function of the residue at position 11, a hot-spot for both polymorphic (p.Pro11Leu) and pathogenic (p.Pro11Arg) mutations, overview. As compared with the non-pathogenic forms, AGT variants display reduced expression and activity in mammalian cells. Vitamin B6, a currently approved treatment for PH1, can overcome the effects of the p.Ile56Asn mutation only when it is associated with Pro at position 11. Primary hyperoxaluria type I (PH1), the most severe form of primary hyperoxaluria, is an inherited condition characterized by an increased endogenous production of oxalate, a metabolic end-product excreted by urine, that leads to the formation and precipitation of calcium oxalate crystals, first in the kidneys and urinary tract and then in many tissues including skin, bones, heart and retina, a condition known as systemic oxalosis) [Dindo 2020]
Localisation in Homo sapiens: cytosol [Danpure 1994]; peroxisome [Danpure 1994, Horvath 1995, Leiper 1996, Rumsby 1997, Holbrook 2000, Lumb 2000, Danpure 2003, Santana 2003, Zhang 2003, Coulter-Mackie 2005b, Koul 2005, Coulter-Mackie 2006, Bertoldi 2008, Coulter-Mackie 2008, Cellini 2008, Djordjevic 2010, Cellini 2009, Kawai 2012, Cellini 2011, Cellini 2010b, Montioli 2012, Fargue 2013, Ichiyama 2011, Oppici 2013b, Dindo 2019]; peroxisome [Dindo 2016]; mitochondrion (mutant enzyme G170R) [Salido 2006]; peroxisome (wild type enzyme) [Salido 2006]; peroxisome (sequence contains two sites of peroxisomal targeting sequences around amino acids 59-66 and 389-392) [Ikeda 2008]; mitochondrion [Rodionov 2010, Han 2019]; mitochondrial membrane [Jarzebska 2019]; AGXT2 RT-PCR expression analysis and immunohistochemic analysis in human tissues [Jarzebska 2019]; peroxisome (AGT is synthetized and folded in the cell cytosol before being imported into peroxisomes via the interaction with the Pex5p carrier) [Dindo 2018]
Source tissue in Homo sapiens: hepatocyte [Danpure 1994, Danpure 2003, Jarzebska 2019]; liver [Danpure 1994, Horvath 1995, Leiper 1996, Rumsby 1997, Lumb 2000, Zhang 2001, Santana 2003, Coulter-Mackie 2005b, Coulter-Mackie 2006, Salido 2006, Bertoldi 2008, Coulter-Mackie 2008, Cellini 2008, Cellini 2009, Kawai 2012, Cellini 2011, Cellini 2010b, Montioli 2012, Fargue 2013, Ichiyama 2011, Oppici 2013b, Dindo 2019, Dindo 2016, Han 2019, Dindo 2018]; liver [Sun 2019, Dindo 2020]; Hep-G2 cell [Koul 2005, Sun 2019]; kidney (expressed primarily in the kidney) [Rodionov 2010]; kidney (convoluted tubule, strong AGXT2 expression is detected in proximal tubular epithelial cells) [Jarzebska 2019]; liver (diffuse AGXT2 expression in hepatocytes, but no significant AGXT2 expression in the hepatic vasculature) [Jarzebska 2019]; AGXT2 RT-PCR expression analysis and immunohistochemic analysis in human tissues, expression of key metabolic enzyme alanine:glyoxylate aminotransferase 2 in humans mainly in kidney and liver. The other tissues do not show any detectable AGXT2 mRNA [Jarzebska 2019]; renal proximal tubule epithelial cell [Jarzebska 2019]; small intestine (very low content) [Jarzebska 2019]; hepatoma cell [Sun 2019]; Huh-7 cell [Sun 2019]; enzyme differential quantitative expression analysis in liver and hepatocellular carcinoma (data from 327 livers and 385 HCC tissues), overview [Sun 2019]; kidney [Dindo 2020]
Variants in Homo sapiens: A280V (natural mutant from patient with primary hyperoxaluria type 1, 92% of normal enzyme activity) [Coulter-Mackie 2005a]; G161R (natural mutant from patient with primary hyperoxaluria type 1, 6.2% of normal enzyme activity) [Coulter-Mackie 2005a]; I279T (natural mutant from patient with primary hyperoxaluria type 1, 98% of normal enzyme activity) [Coulter-Mackie 2005a]; analysis of additional mutations [Coulter-Mackie 2005a]; S218L (natural mutant from patient with primary hyperoxaluria type 1, 10% of normal enzyme activity) [Coulter-Mackie 2005a]; G170R (mutation associated with primary hyperoxaluria type I, no effect on affinity for pyridoxal 5-phosphate) [Coulter-Mackie 2005b]; G41R (mutation associated with primary hyperoxaluria type I, enhanced activity after re-folding) [Coulter-Mackie 2005b]; G41V (mutation associated with primary hyperoxaluria type I, enhanced activity after re-folding) [Coulter-Mackie 2005b]; I340M (polymorphism associated with enzyme from minor allele, significantly higher Km-value than that for major allele, 90% of activity of enzyme from major allele) [Coulter-Mackie 2005b]; P11L (50% of activity of enzyme from major allele) [Coulter-Mackie 2005b]; A112D (less than 5% of the specific activity of the wild type enzyme) [Coulter-Mackie 2006]; C173Y (less than 5% of the specific activity of the wild type enzyme) [Coulter-Mackie 2006]; D183N (less than 5% of the specific activity of the wild type enzyme) [Coulter-Mackie 2006]; G156R (less than 5% of the specific activity of the wild type enzyme) [Coulter-Mackie 2006]; G161R (less than 5% of the specific activity of the wild type enzyme) [Coulter-Mackie 2006]; G170R (42% of the specific activity of the wild type enzyme) [Coulter-Mackie 2006]; G41R (24% of the specific activity of the wild type enzyme) [Coulter-Mackie 2006]; G41V (18% of the specific activity of the wild type enzyme) [Coulter-Mackie 2006]; G82E (less than 5% of the specific activity of the wild type enzyme) [Coulter-Mackie 2006]; K209R (less than 5% of the specific activity of the wild type enzyme) [Coulter-Mackie 2006]; S187F (less than 5% of the specific activity of the wild type enzyme) [Coulter-Mackie 2006]; S205P (less than 5% of the specific activity of the wild type enzyme) [Coulter-Mackie 2006]; S218L (less than 5% of the specific activity of the wild type enzyme) [Coulter-Mackie 2006]; W108R (less than 5% of the specific activity of the wild type enzyme) [Coulter-Mackie 2006]; G170R (mainly localized in mitochondria compared to the peroxisomal wild type enzyme) [Salido 2006]
Variants in Homo sapiens: G82E (natural enzyme variant. Significant reduction in affinty for pyridoxal 5'-phosphate and pyridoxamine 5'-phosphate. Mutant displays an altered conformational state of the bound pyridoxal 5'-phosphate and a decrease in overall catlytic activity to 0.1% of wild-type) [Cellini 2007]; G82E (naturally occuring variant. Like the wild-type, the G82E variant is able to bind 2 mol pyridoxal 5'-phosphate/dimer, it exhibits a significant reduced affinity for pyridoxal 5'-phosphate and even more for pyridoxamine 5'-phosphate compared with wild-type, and an altered conformational state of the bound pyridoxal 5'-phosphate. Dramatic decrease of the overall catalytic activity (about 0.1% of that of normal alanine:glyoxylate aminotransferase), appears to be related to the inability to undergo an efficient transaldimination of the pyridoxal 5'-phosphate form of the enzyme with amino acids as well as an efficient conversion of AGT-pyridoxamine 5'-phosphate into AGT-pyridoxal 5'-phosphate) [Cellini 2007]; expression of green fluorescent protein-tagged enzyme in HeLa cells. Identification of two sites of peroxisomal targeting sequences around amino acids 59-66 and 389-392. A truncated mutant missing the COOH-terminal amino acids, 1216 is not targeted into peroxisome. Deletion mutant lacking amino acids 221390 or amino acids 221389 are not targeted into peroxisome. Deltion mutants lacking 221388 or 221386 are targeted [Ikeda 2008]; F152I (natural mutation in enzyme minor allele, decreased activity) [Hopper 2008]; G170R (natural mutation in enzyme minor allele, 40-57% of the activity of major allele, in vitro) [Hopper 2008]; I244T (natural mutation in enzyme minor allele, 8-26% of the activity of major allele, in vitro) [Hopper 2008]; human enzyme can substitute for function of yeast Agx1. Mutations associated with disease in humans show reduced growth in yeast, refecting reduced protein levels [Hopper 2008]; R233C (natural mutation in enzyme major allele, 14% of the activity of wild-type tmajor allele, in vitro) [Hopper 2008]; R233C (natural mutation in enzyme minor allele, no in vitro enzymic activity) [Hopper 2008]; S158L (natural mutation in enzyme major allele, no in vitro enzymic activity) [Hopper 2008]; S205P (natural mutation in enzyme major allele, decreased activity) [Hopper 2008]; F52I (natural mutation in enzyme major allele, 13% of the activity of major allele) [Coulter-Mackie 2008]; F52I (natural mutation in enzyme minor allele, 14% of the activity of minor allele) [Coulter-Mackie 2008]
Variants in Homo sapiens: G41R (natural mutation in enzyme major allele, 46.5% of the activity of major allele) [Coulter-Mackie 2008]; G41R (natural mutation in enzyme minor allele, 23.7% of the activity of minor allele) [Coulter-Mackie 2008]; R233C (natural mutation in enzyme major allele, 21% of the activity of major allele) [Coulter-Mackie 2008]; R233C (natural mutation in enzyme minor allele, below 5% of the activity of minor allele) [Coulter-Mackie 2008]; V336D (natural mutation in enzyme major allele, 22.4% of the activity of major allele) [Coulter-Mackie 2008]; V336D (natural mutation in enzyme minor allele, 5.2% of the activity of minor allele) [Coulter-Mackie 2008]; G170R (the mutant shows decrease in protein stability) [Djordjevic 2010]; F152A (the mutant shows decreased activity compared to the wild type enzyme) [Cellini 2009]; F152I (the mutation is associated with primary hyperoxaluria type 1 in combination with the minor AGT allele and shows decreased activity compared to the wild type enzyme) [Cellini 2009]; G41R (the mutation on the minor and major alleles causes hyperoxaluria type 1, the variant under physiological conditions forms insoluble inactive high-order aggregates through intermolecular electrostatic interactions, the mutation decreases resistance to thermal denaturation and inactivation) [Cellini 2010a]; G41V (the mutation on the major alle causes hyperoxaluria type 1, the variant under physiological conditions forms insoluble inactive high-order aggregates through intermolecular electrostatic interactions, the mutation decreases resistance to thermal denaturation and inactivation) [Cellini 2010a]; after random mutagenesis the subcellular distribution of mutant proteins (GFP-fusion proteins) is analyzed [Kawai 2012]; W251K (naturally occuring mutation, mutant protein localized in peroxisome and cytosol) [Kawai 2012]; F152I (soluble, catalytically active) [Cellini 2011]; G41R (naturally occuring mutation, predicted to be responsible for the depletion of immunoreactive enzyme protein and formation of intraperoxisomal aggregates) [Cellini 2011]; G41V (naturally occuring mutation) [Cellini 2011]; G82E (naturally occuring mutation, decreased catalytic activity) [Cellini 2011]; P11L/I340M (minor allele, naturally occuring variant; mutant protein (minor allel) is about 95% peroxisomal and 5% mitochondrial; P11/I340 major allele is 100% peroxisomal, minor allele in both the holo and apo forms is more sensitive to thermal denaturation and to urea unfolding than major allele) [Cellini 2011]
Variants in Homo sapiens: P11L/I340M/F152I (naturally occuring mutation, possibly mistargeting into mitochondrial matrix) [Cellini 2011]; P11L/I340M/G41R (naturally occuring mutation, predicted to be responsible for the depletion of immunoreactive enzyme protein and formation of intraperoxisomal aggregates) [Cellini 2011]; P11L (one of the mutations of the minor allele) [Cellini 2010b]; P11L/I340M (naturally occuring mutations, minor allele) [Cellini 2010b]; P11L/I340M/G170R (naturally occuring mutations, pathogenic variant) [Cellini 2010b]; DELTA 1-21 (purified protein does not show bound PLP (affinity is about 80fold lower than wild type protein), catalytic activity about 1000fold lower than wild type protein, expressed in Escherichia coli in an insoluble form, peroxisomal localization, expressed in CHO cells the mutant protein forms large stable but catalytically inactive aggregates in the peroxisomes) [Montioli 2012]; P10L/P11L (Kcat value 56% of wild type protein, aggregation occuring at a slower rate than that of DELTA 1-21 protein) [Montioli 2012]; P11L/F152I/I340M (naturally occuring mutations, mistargeted to the mitochondria, forms dimers, catlytically active) [Fargue 2013]; P11L/G170R/I340M (naturally occuring mutations, creates a hidden N-terminal mitochondrial targeting sequence, the unmasking of which occurs in the hereditary calcium oxalate kidney stone disease primary hyperoxaluria type 1; this unmasking is due to the additional presence of a common disease-specific G170R mutation, forms dimers, catalytically active) [Fargue 2013]; P11L/G41R/I340M (naturally occuring mutations, mistargeted to the mitochondria, catalytically inactive, aggregates) [Fargue 2013]; P11L/I244T/I340M (naturally occuring mutations, mistargeted to the mitochondria, forms dimers, catlytically active) [Fargue 2013]; P11L/I340M (naturally occuring mutations, encoded by the minor allele, up to 100% activity) [Fargue 2013]; G161C (5% of wild-type expression level, reduced catalytic activity) [Oppici 2013a]; G161R (4% of wild-type expression level, reduced catalytic activity) [Oppici 2013a]; G161S (12% of wild-type expression level, reduced catalytic activity) [Oppici 2013a]; S187F (mutation gives rise to a variant associated with primary hyperoxaluria type I. Mutation shows a 300- to 500fold decrease in both the rate constant of L-alanine half-transamination and the kcat of the overall transamination, a different pyridoxamine 5'-phosphate binding mode and affinity, and a different microenvironment of the external aldimine) [Oppici 2013b]
Variants in Homo sapiens: G41R (the naturally occuring missense mutation causes AGT misfolding, which induces aggregation and proteolytic degradation. Enzyme inhibitor D-cycloserin significantly improves the glyoxylate detoxification ability of CHO-GO cells expressing the enzyme mutant G41R variant, because it increases cell viability upon glycolate treatment. These data confirm that the treatment increases the amount of intraperoxisomal functional AGT able to metabolize glyoxylate) [Dindo 2019]; F238S (site-directed mutagenesis) [Dindo 2016]; F240S (site-directed mutagenesis) [Dindo 2016]; molecular dynamics simulations of F152I-Mi and I244T-Mi variants associated with PH1 and implications in their pathogenicity [Dindo 2016]; R118A (site-directed mutagenesis) [Dindo 2016]; R118A/F238S/F240S (site-directed mutagenesis, the apo and the holo forms of the triple mutant R118A-Mi/F238S-Mi/F240S-Mi display a dimer-monomer equilibrium dissociation constant value at least about 260 and 31fold larger, respectively, than the corresponding ones of wild-type AGT-Mi. In the presence of cofactor pyridoxala 5'-phosphate (PLP), the apo-monomer of the triple mutant undergoes a biphasic process: the fast phase represents the formation of an inactive PLP-bound monomer, while the slow phase depicts the monomer-monomer association that parallels the regain of transaminase activity. The latter events occur with a rate constant of about 20 nM/min. In the absence of PLP, the apomonomer is also able to dimerize but with a rate constant value about 2700fold lower. Kinetics of dimerization of triple variant, overview) [Dindo 2016]; G216R (site-directed mutagenesis, the mutant displays structural alterations mainly related to the apoform and consisting of an altered tertiary and quaternary structure, it also shows a strongly reduced catalytic efficiency) [Dindo 2018]; G42E (site-directed mutagenesis, the mutant displays structural alterations mainly related to the apoform and consisting of an altered tertiary and quaternary structure) [Dindo 2018]; G63R (site-directed mutagenesis, the mutant displays structural alterations mainly related to the apoform and consisting of an altered tertiary and quaternary structure) [Dindo 2018]; I56N (site-directed mutagenesis, the mutant displays structural alterations mainly related to the apoform and consisting of an altered tertiary and quaternary structure. The I56N mutation destabilizes the apo-WT-AGT quaternary structure, an effect possibly caused by the substitution of Ile56 to ASN interferes with interchain hydrophobic interactions between Ile56 and Leu18 and Ile20 of the other subunit) [Dindo 2018]
Variants in Homo sapiens: analysis of the effects of pathogenic interfacial mutations by combining bioinformatic predictions with molecular and cellular studies on selected variants (R36H, G42E, I56N, G63R, and G216R) in both their holo- (i.e. with bound PLP) and apo- (i.e. without bound PLP) form. All variants display structural alterations mainly related to the apoform and consisting of an altered tertiary and quaternary structure. Possible inverse correlation between the degree of destabilization/misfolding induced by a mutation and the extent of B6 responsiveness. More than 150 pathogenic mutations on the AGXT gene have been identified to date. Structure-function analysis of wild-type and mutant enzymes, overview [Dindo 2018]; R36H (site-directed mutagenesis, the mutant displays structural alterations mainly related to the apoform and consisting of an altered tertiary and quaternary structure) [Dindo 2018]; siRNA enzyme knockdown in Huh-7 cells [Sun 2019]; I56N (site-directed mutagenesis, the Ile56Asn mutation induces a structural defect mostly related to the apo-form of enzyme AGT. The effects are more pronounced when the substitution of Ile56 is combined with the Pro11Leu and, at higher degree, the Pro11Arg mutation) [Dindo 2020]; biochemical properties of Pro11 and Ile56 variants: secondary, tertiary, and quaternary structures, overview [Dindo 2020]; P11L (naturally occuring polymorphic mutation) [Dindo 2020]; P11L/I56N (site-directed mutagenesis, the Ile56Asn mutation induces a structural defect mostly related to the apo-form of enzyme AGT. The effects are more pronounced when the substitution of Ile56 is combined with the Pro11Leu and, at higher degree, the Pro11Arg mutation) [Dindo 2020]; P11R (naturally occuring pathogenic mutation) [Dindo 2020]; P11R/I56N (site-directed mutagenesis, the Ile56Asn mutation induces a structural defect mostly related to the apo-form of enzyme AGT. The effects are more pronounced when the substitution of Ile56 is combined with the Pro11Leu and, at higher degree, the Pro11Arg mutation) [Dindo 2020]

References:
[Danpure 1994] Danpure, C.J.; Fryer, P.; Griffiths, S.; Guttridge, K.M.; Jennings, P.R.; Allsop, J.; Moser, A.B.; Naidu, S.; Moser, H.W.; et al. Cytosolic compartmentalization of hepatic alanine:glyoxylate aminotransferase in patients with aberrant peroxisomal biogenesis and its effect on oxalate metabolism (1994), J. Inherit. Metab. Dis., 17, 27-40.
[Horvath 1995] Horvath, V.A.P.; Wanders, R.J.A. Aminooxy acetic acid: a selective inhibitor of alanine:glyoxylate aminotransferase and its use in the diagnosis of primary hyperoxaluria type I (1995), Clin. Chim. Acta, 243, 105-114.
[Leiper 1996] Leiper, J.M.; Oatey, P.B.; Danpure, C.J. Inhibition of alanine:glyoxylate aminotransferase 1 dimerization is a prerequisite for its peroxisome-to-mitochondrion mistargeting in primary hyperoxaluria type 1 (1996), J. Cell. Biol., 135, 939-951.
[Rumsby 1997] Rumsby, G.; Weir, T.; Samuell, C.T. A semiautomated alanine:glyoxylate aminotransferase assay for the tissue diagnosis of primary hyperoxaluria type 1 (1997), Ann. Clin. Biochem., 34, 400-404.
[Holbrook 2000] Holbrook, J.D.; Birdsey, G.M.; Yang, Z.; Bruford, M.W.; Danpure, C.J. Molecular adaptation of alanine: glyoxylate aminotransferase targeting in primates (2000), Mol. Biol. Evol., 17, 387-400.
[Lumb 2000] Lumb, M.J.; Danpure, C.J. Functional synergism between the most common polymorphism in human alanine:glyoxylate aminotransferase and four of the most common disease-causing mutations (2000), J. Biol. Chem., 275, 36415-36422.
[Zhang 2001] Zhang, X.; Roe, S.M.; Pearl, L.H.; Danpure, C.J. Crystallization and preliminary crystallographic analysis of human alanine:glyoxylate aminotransferase and its polymorphic variants (2001), Acta Crystallogr. Sect. D, 57, 1936-1937.
[Danpure 2003] Danpure, C.J.; Lumb, M.J.; Birdsey, G.M.; Zhang, X. Alanine:glyoxylate aminotransferase peroxisome-to-mitochondrion mistargeting in human hereditary kidney stone disease (2003), Biochim. Biophys. Acta, 1647, 70-75.
[Santana 2003] Santana, A.; Salido, E.; Torres, A.; Shapiro, L.J. Primary hyperoxaluria type 1 in the Canary Islands: A conformational disease due to I244T mutation in the P11L-containing alanine:glyoxylate aminotransferase (2003), Proc. Natl. Acad. Sci. USA, 100, 7277-7282.
[Zhang 2003] Zhang, X.; Roe, S.M.; Hou, Y.; Bartlam, M.; Rao, Z.; Pearl, L.H.; Danpure, C.J. Crystal structure of alanine:glyoxylate aminotransferase and the relationship between genotype and enzymatic phenotype in primary hyperoxaluria type 1 (2003), J. Mol. Biol., 331, 643-652.
[Coulter-Mackie 2005a] Coulter-Mackie, M.B.; Lian, Q.; Applegarth, D.; Toone, J. The major allele of the alanine:glyoxylate aminotransferase gene: nine novel mutations and polymorphisms associated with primary hyperoxaluria type 1 (2005), Mol. Genet. Metab., 86, 172-178.
[Coulter-Mackie 2005b] Coulter-Mackie, M.B.; Lian, Q.; Wong, S.G. Overexpression of human alanine:glyoxylate aminotransferase in Escherichia coli: renaturation from guanidine-HCl and affinity for pyridoxal phosphate co-factor (2005), Protein Expr. Purif., 41, 18-26.
[Koul 2005] Koul, S.; Johnson, T.; Pramanik, S.; Koul, H. Cellular transfection to deliver alanine-glyoxylate aminotransferase to hepatocytes: a rational gene therapy for primary hyperoxaluria-1 (PH-1) (2005), Am. J. Nephrol., 25, 176-182.
[Coulter-Mackie 2006] Coulter-Mackie, M.B.; Lian, Q. Consequences of missense mutations for dimerization and turnover of alanine:glyoxylate aminotransferase: study of a spectrum of mutations (2006), Mol. Genet. Metab., 89, 349-359.
[Salido 2006] Salido, E.C.; Li, X.M.; Lu, Y.; Wang, X.; Santana, A.; Roy-Chowdhury, N.; Torres, A.; Shapiro, L.J.; Roy-Chowdhury, J. Alanine-glyoxylate aminotransferase-deficient mice, a model for primary hyperoxaluria that responds to adenoviral gene transfer (2006), Proc. Natl. Acad. Sci. USA, 103, 18249-18254.
[Cellini 2007] Cellini, B.; Bertoldi, M.; Montioli, R.; Paiardini, A.; Borri Voltattorni, C. Human wild-type alanine:glyoxylate aminotransferase and its naturally occurring G82E variant: functional properties and physiological implications (2007), Biochem. J., 408, 39-50.
[Bertoldi 2008] Bertoldi, M.; Cellini, B.; Paiardini, A.; Montioli, R.; Borri Voltattorni, C. Reactions of human liver peroxisomal alanine:glyoxylate aminotransferase with beta -chloro-L-alanine and L-cysteine: Spectroscopic and kinetic analysis (2008), Biochim. Biophys. Acta, 1784, 1356-1362.
[Ikeda 2008] Ikeda, M.; Kanouchi, H.; Minatogawa, Y. Characterization of peroxisomal targeting signals on alanine: glyoxylate aminotransferase (2008), Biol. Pharm. Bull., 31, 131-134.
[Hopper 2008] Hopper, E.D.; Pittman, A.M.; Fitzgerald, M.C.; Tucker, C.L. In vivo and in vitro examination of stability of primary hyperoxaluria-associated human alanine:glyoxylate aminotransferase (2008), J. Biol. Chem., 283, 30493-30502.
[Coulter-Mackie 2008] Coulter-Mackie, M.B.; Lian, Q. Partial trypsin digestion as an indicator of mis-folding of mutant alanine:glyoxylate aminotransferase and chaperone effects of specific ligands. Study of a spectrum of missense mutants (2008), Mol. Genet. Metab., 94, 368-374.
[Cellini 2008] Cellini, B.; Montioli, R.; Bianconi, S.; Lopez-Alonso, J.P.; Voltattorni, C.B. Construction, purification and characterization of untagged human liver alanine-glyoxylate aminotransferase expressed in Escherichia coli (2008), Protein Pept. Lett., 15, 153-159.
[Djordjevic 2010] Djordjevic, S.; Zhang, X.; Bartlam, M.; Ye, S.; Rao, Z.; Danpure, C.J. Structural implications of a G170R mutation of alanine:glyoxylate aminotransferase that is associated with peroxisome-to-mitochondrion mistargeting (2010), Acta Crystallogr. Sect. F, 66, 233-236.
[Cellini 2009] Cellini, B.; Montioli, R.; Paiardini, A.; Lorenzetto, A.; Voltattorni, C.B. Molecular insight into the synergism between the minor allele of human liver peroxisomal alanine:glyoxylate aminotransferase and the F152I mutation (2009), J. Biol. Chem., 284, 8349-8358.
[Rodionov 2010] Rodionov, R.N.; Murry, D.J.; Vaulman, S.F.; Stevens, J.W.; Lentz, S.R. Human alanine-glyoxylate aminotransferase 2 lowers asymmetric dimethylarginine and protects from inhibition of nitric oxide production (2010), J. Biol. Chem., 285, 5385-5391.
[Cellini 2010a] Cellini, B.; Montioli, R.; Paiardini, A.; Lorenzetto, A.; Maset, F.; Bellini, T.; Oppici, E.; Voltattorni, C.B. Molecular defects of the glycine 41 variants of alanine glyoxylate aminotransferase associated with primary hyperoxaluria type I (2010), Proc. Natl. Acad. Sci. USA, 107, 2896-2901.
[Kawai 2012] Kawai, C.; Minatogawa, Y.; Akiyoshi, H.; Hirose, S.; Suehiro, T.; Tone, S. A novel mutation of human liver alanine:glyoxylate aminotransferase causes primary hyperoxaluria type 1: immunohistochemical quantification and subcellular distribution (2012), Acta Histochem. Cytochem., 45, 121-129.
[Cellini 2011] Cellini, B.; Montioli, R.; Voltattorni, C.B. Human liver peroxisomal alanine:glyoxylate aminotransferase: characterization of the two allelic forms and their pathogenic variants (2011), Biochim. Biophys. Acta, 1814, 1577-1584.
[Cellini 2010b] Cellini, B.; Lorenzetto, A.; Montioli, R.; Oppici, E.; Voltattorni, C.B. Human liver peroxisomal alanine:glyoxylate aminotransferase: Different stability under chemical stress of the major allele, the minor allele, and its pathogenic G170R variant (2010), Biochimie, 92, 1801-1811.
[Montioli 2012] Montioli, R.; Fargue, S.; Lewin, J.; Zamparelli, C.; Danpure, C.J.; Borri Voltattorni, C.; Cellini, B. The N-terminal extension is essential for the formation of the active dimeric structure of liver peroxisomal alanine:glyoxylate aminotransferase (2012), Int. J. Biochem. Cell Biol., 44, 536-546.
[Fargue 2013] Fargue, S.; Lewin, J.; Rumsby, G.; Danpure, C.J. Four of the most common mutations in primary hyperoxaluria type 1 unmask the cryptic mitochondrial targeting sequence of alanine:glyoxylate aminotransferase encoded by the polymorphic minor allele (2013), J. Biol. Chem., 288, 2475-2484.
[Ichiyama 2011] Ichiyama, A. Studies on a unique organelle localization of a liver enzyme, serine:pyruvate (or alanine:glyoxylate) aminotransferase (2011), Proc. Jpn. Acad. Ser. B Phys. Biol. Sci., 87, 274-286.
[Oppici 2013a] Oppici, E.; Roncador, A.; Montioli, R.; Bianconi, S.; Cellini, B. Gly161 mutations associated with Primary Hyperoxaluria Type I induce the cytosolic aggregation and the intracellular degradation of the apo-form of alanine:glyoxylate aminotransferase (2013), Biochim. Biophys. Acta, 1832, 2277-2288.
[Oppici 2013b] Oppici, E.; Fodor, K.; Paiardini, A.; Williams, C.; Voltattorni, C.B.; Wilmanns, M.; Cellini, B. Crystal structure of the S187F variant of human liver alanine: glyoxylate [corrected] aminotransferase associated with primary hyperoxaluria type I and its functional implications (2013), Proteins, 81, 1457-1465.
[Jarzebska 2019] Jarzebska, N.; Georgi, S.; Jabs, N.; Brilloff, S.; Maas, R.; Rodionov, R.N.; Zietz, C.; Montresor, S.; Hohenstein, B.; Weiss, N. Kidney and liver are the main organs of expression of a key metabolic enzyme alanine glyoxylate aminotransferase 2 in humans (2019), Atheroscler. Suppl., 40, 106-112 .
[Dindo 2019] Dindo, M.; Grottelli, S.; Annunziato, G.; Giardina, G.; Pieroni, M.; Pampalone, G.; Faccini, A.; Cutruzzola, F.; Laurino, P.; Costantino, G.; Cellini, B. Cycloserine enantiomers are reversible inhibitors of human alanine glyoxylate aminotransferase implications for primary hyperoxaluria type 1 (2019), Biochem. J., 476, 3751-3768 .
[Dindo 2016] Dindo, M.; Montioli, R.; Busato, M.; Giorgetti, A.; Cellini, B.; Borri Voltattorni, C. Effects of interface mutations on the dimerization of alanine glyoxylate aminotransferase and implications in the mistargeting of the pathogenic variants F152I and I244T (2016), Biochimie, 131, 137-148 .
[Han 2019] Han, Q.; Yang, C.; Lu, J.; Zhang, Y.; Li, J. Metabolism of oxalate in humans a potential role kynurenine aminotransferase/glutamine transaminase/cysteine conjugate beta-lyase plays in hyperoxaluria (2019), Curr. Med. Chem., 26, 4944-4963 .
[Dindo 2018] Dindo, M.; Oppici, E.; DellOrco, D.; Montone, R.; Cellini, B. Correlation between the molecular effects of mutations at the dimer interface of alanine-glyoxylate aminotransferase leading to primary hyperoxaluria type I and the cellular response to vitamin B6 (2018), J. Inherit. Metab. Dis., 41, 263-275 .
[Sun 2019] Sun, Y.; Li, W.; Shen, S.; Yang, X.; Lu, B.; Zhang, X.; Lu, P.; Shen, Y.; Ji, J. Loss of alanine-glyoxylate and serine-pyruvate aminotransferase expression accelerated the progression of hepatocellular carcinoma and predicted poor prognosis (2019), J. Transl. Med., 17, 390 .
[Dindo 2020] Dindo, M.; Mandrile, G.; Conter, C.; Montone, R.; Giachino, D.; Pelle, A.; Costantini, C.; Cellini, B. The ILE56 mutation on different genetic backgrounds of alanine glyoxylate aminotransferase clinical features and biochemical characterization (2020), Mol. Genet. Metab., 131, 171-180 .